A biochemical reaction

Equation
5''-Phosphoribosylparomamine + H2O <=> 5-Ribosylparomamine + Orthophosphate

Compounds
H2O (C00001, H2O)
Orthophosphate (C00009, H3PO4)
5-Ribosylparomamine (C18002, C17H33N3O11)
5''-Phosphoribosylparomamine (C21260, C17H34N3O14P)

Substrate-product pairs
5-Ribosylparomamine / 5''-Phosphoribosylparomamine (RC00017)

Pathways
Neomycin, kanamycin and gentamicin biosynthesis (map00524)
Biosynthesis of secondary metabolites (map01110)

This reaction is 5''-phosphoribosylparomamine phosphohydrolase.
KEGG reaction R11281

Enzymes
(EC 3.1.3.-)

Orthologs
phosphatase (livP, parP, K20581)

Comment
deduced reaction

References
Clausnitzer D et al. The oxidoreductases LivQ and NeoQ are responsible for the different 6'-modifications in the aminoglycosides lividomycin and neomycin. J Appl Microbiol 111:642-51 (2011) PMID:21689223
